BioModels BIOMD0000000595: Capuani2015 - Binding of Cbl and Grb2 to EGFR (Early Activation Model - EAM) (part 1 of 6)

Organism: Homo sapiens
Publication: PMID 26264748
Annotated as: GO:0007173

Compartments: cell (size 1)

Species
- L: initial 0; UniProt P01133 EGF
- Cbl: initial 2.80975e-05; UniProt P22681 CBL
- Grb2: initial 3.32; UniProt P62993 GRB2
- CG: initial 0.0146119; UniProt P62993 GRB2; UniProt P22681 CBL
- PY
- Ub
- PYNorm
- UbNorm
- SumM
- SumML
- Rc00UU: initial 0.65211; UniProt P00533 EGFR
- Rc10UU: initial 0
- Rc10CU: initial 0
- Rc10LU: initial 0
- Rc01UU: initial 0
- Rc01UG: initial 0
- Rc01UL: initial 0
- Rc11UU: initial 0
- Rc11CU: initial 0
- Rc11LU: initial 0
- Rc11UG: initial 0
- Rc11UL: initial 0
- Rc11CG: initial 0
- Rc11CC: initial 0
- Rc11LG: initial 0
- Rc02UU: initial 0
- Rc02UG: initial 0
- Rc02UL: initial 0
- Rc12UU: initial 0
- Rc12CU: initial 0
- Rc12LU: initial 0
- Rc12UG: initial 0
- Rc12UL: initial 0
- Rc12CG: initial 0
- Rc12CC: initial 0
- Rc12LG: initial 0
- RcL00UU: initial 0
- RcL10UU: initial 0
- RcL10CU: initial 0
- RcL10LU: initial 0
- RcL01UU: initial 0
- RcL01UG: initial 0
- RcL01UL: initial 0
- RcL11UU: initial 0
- RcL11CU: initial 0
- RcL11LU: initial 0
- RcL11UG: initial 0
- RcL11UL: initial 0
- RcL11CG: initial 0
- RcL11CC: initial 0
- RcL11LG: initial 0
- RcL02UU: initial 0
- RcL02UG: initial 0
- RcL02UL: initial 0
- RcL12UU: initial 0
- RcL12CU: initial 0
- RcL12LU: initial 0
- RcL12UG: initial 0
- RcL12UL: initial 0
- RcL12CG: initial 0
- RcL12CC: initial 0
- RcL12LG: initial 0
- R00UU: initial 0.0203784
- R10UU: initial 0
- R10CU: initial 0
- R10LU: initial 0
- R01UU: initial 0
- R01UG: initial 0
- R01UL: initial 0
- R11UU: initial 0
- R11CU: initial 0
- R11LU: initial 0
- R11UG: initial 0
- R11UL: initial 0
- R11CG: initial 0
- R11CC: initial 0
- R11LG: initial 0
- R02UU: initial 0
- R02UG: initial 0
- R02UL: initial 0
- R12UU: initial 0
- R12CU: initial 0
- R12LU: initial 0
- R12UG: initial 0
- R12UL: initial 0
- R12CG: initial 0
- R12CC: initial 0
- R12LG: initial 0
- RL00UU: initial 0
- RL10UU: initial 0
- RL10CU: initial 0
- RL10LU: initial 0
- RL01UU: initial 0
- RL01UG: initial 0
- RL01UL: initial 0
- RL11UU: initial 0
- RL11CU: initial 0
- RL11LU: initial 0
- RL11UG: initial 0
- RL11UL: initial 0
- RL11CG: initial 0
- RL11CC: initial 0
- RL11LG: initial 0
- RL02UU: initial 0
- RL02UG: initial 0
- RL02UL: initial 0
- RL12UU: initial 0
- RL12CU: initial 0
- RL12LU: initial 0
- RL12UG: initial 0
- RL12UL: initial 0
- RL12CG: initial 0
- RL12CC: initial 0
- RL12LG: initial 0
- Di00UU: initial 0.157512; UniProt P00533 EGFR
- Di10UU: initial 0
- Di10CU: initial 0
- Di10LU: initial 0
- Di01UU: initial 0
- Di01UG: initial 0
- Di01UL: initial 0
- Di11UU: initial 0
- Di11CU: initial 0
- Di11LU: initial 0
- Di11UG: initial 0
- Di11UL: initial 0
- Di11CG: initial 0
- Di11CC: initial 0
- Di11LG: initial 0
- Di02UU: initial 0
- Di02UG: initial 0
- Di02UL: initial 0
- Di12UU: initial 0
- Di12CU: initial 0
- Di12LU: initial 0
- Di12UG: initial 0
- Di12UL: initial 0
- Di12CG: initial 0
- Di12CC: initial 0
- Di12LG: initial 0
- Da00UU: initial 0
- Da10UU: initial 0
- Da10CU: initial 0
- Da10LU: initial 0
- Da01UU: initial 0
- Da01UG: initial 0
- Da01UL: initial 0
- Da11UU: initial 0
- Da11CU: initial 0
- Da11LU: initial 0
- Da11UG: initial 0
- Da11UL: initial 0
- Da11CG: initial 0
- Da11CC: initial 0
- Da11LG: initial 0
- Da02UU: initial 0
- Da02UG: initial 0
- Da02UL: initial 0
- Da12UU: initial 0
- Da12CU: initial 0
- Da12LU: initial 0
- Da12UG: initial 0
- Da12UL: initial 0
- Da12CG: initial 0
- Da12CC: initial 0
- Da12LG: initial 0
- DiL00UU: initial 0
- DiL10UU: initial 0
- DiL10CU: initial 0
- DiL10LU: initial 0
- DiL01UU: initial 0
- DiL01UG: initial 0
- DiL01UL: initial 0
- DiL11UU: initial 0
- DiL11CU: initial 0
- DiL11LU: initial 0
- DiL11UG: initial 0
- DiL11UL: initial 0
- DiL11CG: initial 0
- DiL11CC: initial 0
- DiL11LG: initial 0
- DiL02UU: initial 0
- DiL02UG: initial 0
- DiL02UL: initial 0
- DiL12UU: initial 0
- DiL12CU: initial 0
- DiL12LU: initial 0
- DiL12UG: initial 0
- DiL12UL: initial 0
- DiL12CG: initial 0
- DiL12CC: initial 0
- DiL12LG: initial 0
- DaL00UU: initial 0
- DaL10UU: initial 0
- DaL10CU: initial 0
- DaL10LU: initial 0
- DaL01UU: initial 0
- DaL01UG: initial 0
- DaL01UL: initial 0
- DaL11UU: initial 0
- DaL11CU: initial 0
- DaL11LU: initial 0
- DaL11UG: initial 0
- DaL11UL: initial 0
- DaL11CG: initial 0
- DaL11CC: initial 0
- DaL11LG: initial 0
- DaL02UU: initial 0
- DaL02UG: initial 0
- DaL02UL: initial 0
- DaL12UU: initial 0
- DaL12CU: initial 0
- DaL12LU: initial 0
- DaL12UG: initial 0
- DaL12UL: initial 0
- DaL12CG: initial 0
- DaL12CC: initial 0
- DaL12LG: initial 0

Reactions
1. Rc10UU has site Y1045 dephosphorylated: Rc10UU <=> Rc00UU
   modifier: Rc10UU
   rate = kptp * Rc10UU
2. Rc01UU has site Y1068/Y1086 dephosphorylated: Rc01UU <=> Rc00UU
   modifier: Rc01UU
   rate = kptp68 * Rc01UU
3. Rc11UU has site Y1045 dephosphorylated: Rc11UU <=> Rc01UU
   modifier: Rc11UU
   rate = kptp * Rc11UU
4. Rc11UU has site Y1068/Y1086 dephosphorylated: Rc11UU <=> Rc10UU
   modifier: Rc11UU
   rate = kptp68 * Rc11UU
5. Rc11CU has site Y1068/Y1086 dephosphorylated: Rc11CU <=> Rc10CU
   modifier: Rc11CU
   rate = kptp68 * Rc11CU
6. Rc11LU has site Y1068/Y1086 dephosphorylated: Rc11LU <=> Rc10LU
   modifier: Rc11LU
   rate = kptp68 * Rc11LU
7. Rc11UG has site Y1045 dephosphorylated: Rc11UG <=> Rc01UG
   modifier: Rc11UG
   rate = kptp * Rc11UG
8. Rc11UL has site Y1045 dephosphorylated: Rc11UL <=> Rc01UL
   modifier: Rc11UL
   rate = kptp * Rc11UL
9. Rc02UU has site Y1068/Y1086 dephosphorylated: Rc02UU <=> Rc01UU
   modifier: Rc02UU
   rate = 2 * kptp68 * Rc02UU
10. Rc02UG has site Y1068/Y1-86 dephosphorylated: Rc02UG <=> Rc01UG
   modifier: Rc02UG
   rate = kptp68 * Rc02UG
11. Rc02UL has site Y1068/Y1-86 dephosphorylated: Rc02UL <=> Rc01UL
   modifier: Rc02UL
   rate = kptp68 * Rc02UL
12. Rc12UU has site Y1045 dephosphorylated: Rc12UU <=> Rc02UU
   modifier: Rc12UU
   rate = kptp * Rc12UU
13. Rc12UU has site Y1068/Y1086 dephosphorylated: Rc12UU <=> Rc11UU
   modifier: Rc12UU
   rate = 2 * kptp68 * Rc12UU
14. Rc12CU has site Y1068/Y1086 dephosphorylated: Rc12CU <=> Rc11CU
   modifier: Rc12CU
   rate = 2 * kptp68 * Rc12CU
15. Rc12LU has site Y1068/Y1086 dephosphorylated: Rc12LU <=> Rc11LU
   modifier: Rc12LU
   rate = 2 * kptp68 * Rc12LU
16. Rc12UG has site Y1045 dephosphorylated: Rc12UG <=> Rc02UG
   modifier: Rc12UG
   rate = kptp * Rc12UG
17. Rc12UG has site Y1068/Y1-86 dephosphorylated: Rc12UG <=> Rc11UG
   modifier: Rc12UG
   rate = kptp68 * Rc12UG
18. Rc12UL has site Y1045 dephosphorylated: Rc12UL <=> Rc02UL
   modifier: Rc12UL
   rate = kptp * Rc12UL
19. Rc12UL has site Y1068/Y1-86 dephosphorylated: Rc12UL <=> Rc11UL
   modifier: Rc12UL
   rate = kptp68 * Rc12UL
20. Rc12CG has site Y1068/Y1-86 dephosphorylated: Rc12CG <=> Rc11CG
   modifier: Rc12CG
   rate = kptp68 * Rc12CG
21. Rc12CC has site Y1068/Y1-86 dephosphorylated: Rc12CC <=> Rc11CC
   modifier: Rc12CC
   rate = kptp68 * Rc12CC
22. Rc12LG has site Y1068/Y1-86 dephosphorylated: Rc12LG <=> Rc11LG
   modifier: Rc12LG
   rate = kptp68 * Rc12LG
23. RcL10UU has site Y1045 dephosphorylated: RcL10UU <=> RcL00UU
   modifier: RcL10UU
   rate = kptp * RcL10UU
24. RcL01UU has site Y1068/Y1086 dephosphorylated: RcL01UU <=> RcL00UU
   modifier: RcL01UU
   rate = kptp68 * RcL01UU
25. RcL11UU has site Y1045 dephosphorylated: RcL11UU <=> RcL01UU
   modifier: RcL11UU
   rate = kptp * RcL11UU
26. RcL11UU has site Y1068/Y1086 dephosphorylated: RcL11UU <=> RcL10UU
   modifier: RcL11UU
   rate = kptp68 * RcL11UU
27. RcL11CU has site Y1068/Y1086 dephosphorylated: RcL11CU <=> RcL10CU
   modifier: RcL11CU
   rate = kptp68 * RcL11CU
28. RcL11LU has site Y1068/Y1086 dephosphorylated: RcL11LU <=> RcL10LU
   modifier: RcL11LU
   rate = kptp68 * RcL11LU
29. RcL11UG has site Y1045 dephosphorylated: RcL11UG <=> RcL01UG
   modifier: RcL11UG
   rate = kptp * RcL11UG
30. RcL11UL has site Y1045 dephosphorylated: RcL11UL <=> RcL01UL
   modifier: RcL11UL
   rate = kptp * RcL11UL
31. RcL02UU has site Y1068/Y1086 dephosphorylated: RcL02UU <=> RcL01UU
   modifier: RcL02UU
   rate = 2 * kptp68 * RcL02UU
32. RcL02UG has site Y1068/Y1-86 dephosphorylated: RcL02UG <=> RcL01UG
   modifier: RcL02UG
   rate = kptp68 * RcL02UG
33. RcL02UL has site Y1068/Y1-86 dephosphorylated: RcL02UL <=> RcL01UL
   modifier: RcL02UL
   rate = kptp68 * RcL02UL
34. RcL12UU has site Y1045 dephosphorylated: RcL12UU <=> RcL02UU
   modifier: RcL12UU
   rate = kptp * RcL12UU
35. RcL12UU has site Y1068/Y1086 dephosphorylated: RcL12UU <=> RcL11UU
   modifier: RcL12UU
   rate = 2 * kptp68 * RcL12UU
36. RcL12CU has site Y1068/Y1086 dephosphorylated: RcL12CU <=> RcL11CU
   modifier: RcL12CU
   rate = 2 * kptp68 * RcL12CU
37. RcL12LU has site Y1068/Y1086 dephosphorylated: RcL12LU <=> RcL11LU
   modifier: RcL12LU
   rate = 2 * kptp68 * RcL12LU
38. RcL12UG has site Y1045 dephosphorylated: RcL12UG <=> RcL02UG
   modifier: RcL12UG
   rate = kptp * RcL12UG
39. RcL12UG has site Y1068/Y1-86 dephosphorylated: RcL12UG <=> RcL11UG
   modifier: RcL12UG
   rate = kptp68 * RcL12UG
40. RcL12UL has site Y1045 dephosphorylated: RcL12UL <=> RcL02UL
   modifier: RcL12UL
   rate = kptp * RcL12UL
41. RcL12UL has site Y1068/Y1-86 dephosphorylated: RcL12UL <=> RcL11UL
   modifier: RcL12UL
   rate = kptp68 * RcL12UL
42. RcL12CG has site Y1068/Y1-86 dephosphorylated: RcL12CG <=> RcL11CG
   modifier: RcL12CG
   rate = kptp68 * RcL12CG
43. RcL12CC has site Y1068/Y1-86 dephosphorylated: RcL12CC <=> RcL11CC
   modifier: RcL12CC
   rate = kptp68 * RcL12CC
44. RcL12LG has site Y1068/Y1-86 dephosphorylated: RcL12LG <=> RcL11LG
   modifier: RcL12LG
   rate = kptp68 * RcL12LG
45. R10UU has site Y1045 dephosphorylated: R10UU <=> R00UU
   modifier: R10UU
   rate = kptp * R10UU
46. R01UU has site Y1068/Y1086 dephosphorylated: R01UU <=> R00UU
   modifier: R01UU
   rate = kptp68 * R01UU
47. R11UU has site Y1045 dephosphorylated: R11UU <=> R01UU
   modifier: R11UU
   rate = kptp * R11UU
48. R11UU has site Y1068/Y1086 dephosphorylated: R11UU <=> R10UU
   modifier: R11UU
   rate = kptp68 * R11UU
49. R11CU has site Y1068/Y1086 dephosphorylated: R11CU <=> R10CU
   modifier: R11CU
   rate = kptp68 * R11CU
50. R11LU has site Y1068/Y1086 dephosphorylated: R11LU <=> R10LU
   modifier: R11LU
   rate = kptp68 * R11LU
51. R11UG has site Y1045 dephosphorylated: R11UG <=> R01UG
   modifier: R11UG
   rate = kptp * R11UG
52. R11UL has site Y1045 dephosphorylated: R11UL <=> R01UL
   modifier: R11UL
   rate = kptp * R11UL
53. R02UU has site Y1068/Y1086 dephosphorylated: R02UU <=> R01UU
   modifier: R02UU
   rate = 2 * kptp68 * R02UU
54. R02UG has site Y1068/Y1-86 dephosphorylated: R02UG <=> R01UG
   modifier: R02UG
   rate = kptp68 * R02UG
55. R02UL has site Y1068/Y1-86 dephosphorylated: R02UL <=> R01UL
   modifier: R02UL
   rate = kptp68 * R02UL
56. R12UU has site Y1045 dephosphorylated: R12UU <=> R02UU
   modifier: R12UU
   rate = kptp * R12UU
57. R12UU has site Y1068/Y1086 dephosphorylated: R12UU <=> R11UU
   modifier: R12UU
   rate = 2 * kptp68 * R12UU
58. R12CU has site Y1068/Y1086 dephosphorylated: R12CU <=> R11CU
   modifier: R12CU
   rate = 2 * kptp68 * R12CU
59. R12LU has site Y1068/Y1086 dephosphorylated: R12LU <=> R11LU
   modifier: R12LU
   rate = 2 * kptp68 * R12LU
60. R12UG has site Y1045 dephosphorylated: R12UG <=> R02UG
   modifier: R12UG
   rate = kptp * R12UG
61. R12UG has site Y1068/Y1-86 dephosphorylated: R12UG <=> R11UG
   modifier: R12UG
   rate = kptp68 * R12UG
62. R12UL has site Y1045 dephosphorylated: R12UL <=> R02UL
   modifier: R12UL
   rate = kptp * R12UL
63. R12UL has site Y1068/Y1-86 dephosphorylated: R12UL <=> R11UL
   modifier: R12UL
   rate = kptp68 * R12UL
64. R12CG has site Y1068/Y1-86 dephosphorylated: R12CG <=> R11CG
   modifier: R12CG
   rate = kptp68 * R12CG
65. R12CC has site Y1068/Y1-86 dephosphorylated: R12CC <=> R11CC
   modifier: R12CC
   rate = kptp68 * R12CC
66. R12LG has site Y1068/Y1-86 dephosphorylated: R12LG <=> R11LG
   modifier: R12LG
   rate = kptp68 * R12LG
67. RL10UU has site Y1045 dephosphorylated: RL10UU <=> RL00UU
   modifier: RL10UU
   rate = kptp * RL10UU
68. RL01UU has site Y1068/Y1086 dephosphorylated: RL01UU <=> RL00UU
   modifier: RL01UU
   rate = kptp68 * RL01UU
69. RL11UU has site Y1045 dephosphorylated: RL11UU <=> RL01UU
   modifier: RL11UU
   rate = kptp * RL11UU
70. RL11UU has site Y1068/Y1086 dephosphorylated: RL11UU <=> RL10UU
   modifier: RL11UU
   rate = kptp68 * RL11UU
71. RL11CU has site Y1068/Y1086 dephosphorylated: RL11CU <=> RL10CU
   modifier: RL11CU
   rate = kptp68 * RL11CU
72. RL11LU has site Y1068/Y1086 dephosphorylated: RL11LU <=> RL10LU
   modifier: RL11LU
   rate = kptp68 * RL11LU
73. RL11UG has site Y1045 dephosphorylated: RL11UG <=> RL01UG
   modifier: RL11UG
   rate = kptp * RL11UG
74. RL11UL has site Y1045 dephosphorylated: RL11UL <=> RL01UL
   modifier: RL11UL
   rate = kptp * RL11UL
75. RL02UU has site Y1068/Y1086 dephosphorylated: RL02UU <=> RL01UU
   modifier: RL02UU
   rate = 2 * kptp68 * RL02UU
76. RL02UG has site Y1068/Y1-86 dephosphorylated: RL02UG <=> RL01UG
   modifier: RL02UG
   rate = kptp68 * RL02UG
77. RL02UL has site Y1068/Y1-86 dephosphorylated: RL02UL <=> RL01UL
   modifier: RL02UL
   rate = kptp68 * RL02UL
78. RL12UU has site Y1045 dephosphorylated: RL12UU <=> RL02UU
   modifier: RL12UU
   rate = kptp * RL12UU
79. RL12UU has site Y1068/Y1086 dephosphorylated: RL12UU <=> RL11UU
   modifier: RL12UU
   rate = 2 * kptp68 * RL12UU
80. RL12CU has site Y1068/Y1086 dephosphorylated: RL12CU <=> RL11CU
   modifier: RL12CU
   rate = 2 * kptp68 * RL12CU
81. RL12LU has site Y1068/Y1086 dephosphorylated: RL12LU <=> RL11LU
   modifier: RL12LU
   rate = 2 * kptp68 * RL12LU
82. RL12UG has site Y1045 dephosphorylated: RL12UG <=> RL02UG
   modifier: RL12UG
   rate = kptp * RL12UG
83. RL12UG has site Y1068/Y1-86 dephosphorylated: RL12UG <=> RL11UG
   modifier: RL12UG
   rate = kptp68 * RL12UG
84. RL12UL has site Y1045 dephosphorylated: RL12UL <=> RL02UL
   modifier: RL12UL
   rate = kptp * RL12UL
85. RL12UL has site Y1068/Y1-86 dephosphorylated: RL12UL <=> RL11UL
   modifier: RL12UL
   rate = kptp68 * RL12UL
86. RL12CG has site Y1068/Y1-86 dephosphorylated: RL12CG <=> RL11CG
   modifier: RL12CG
   rate = kptp68 * RL12CG
87. RL12CC has site Y1068/Y1-86 dephosphorylated: RL12CC <=> RL11CC
   modifier: RL12CC
   rate = kptp68 * RL12CC
88. RL12LG has site Y1068/Y1-86 dephosphorylated: RL12LG <=> RL11LG
   modifier: RL12LG
   rate = kptp68 * RL12LG
89. Di10UU has site Y1045 dephosphorylated: Di10UU <=> Di00UU
   modifier: Di10UU
   rate = kptp * Di10UU
90. Di01UU has site Y1068/Y1086 dephosphorylated: Di01UU <=> Di00UU
   modifier: Di01UU
   rate = kptp68 * Di01UU
91. Di11UU has site Y1045 dephosphorylated: Di11UU <=> Di01UU
   modifier: Di11UU
   rate = kptp * Di11UU
92. Di11UU has site Y1068/Y1086 dephosphorylated: Di11UU <=> Di10UU
   modifier: Di11UU
   rate = kptp68 * Di11UU
93. Di11CU has site Y1068/Y1086 dephosphorylated: Di11CU <=> Di10CU
   modifier: Di11CU
   rate = kptp68 * Di11CU
94. Di11LU has site Y1068/Y1086 dephosphorylated: Di11LU <=> Di10LU
   modifier: Di11LU
   rate = kptp68 * Di11LU
95. Di11UG has site Y1045 dephosphorylated: Di11UG <=> Di01UG
   modifier: Di11UG
   rate = kptp * Di11UG
96. Di11UL has site Y1045 dephosphorylated: Di11UL <=> Di01UL
   modifier: Di11UL
   rate = kptp * Di11UL
97. Di02UU has site Y1068/Y1086 dephosphorylated: Di02UU <=> Di01UU
   modifier: Di02UU
   rate = 2 * kptp68 * Di02UU
98. Di02UG has site Y1068/Y1-86 dephosphorylated: Di02UG <=> Di01UG
   modifier: Di02UG
   rate = kptp68 * Di02UG
99. Di02UL has site Y1068/Y1-86 dephosphorylated: Di02UL <=> Di01UL
   modifier: Di02UL
   rate = kptp68 * Di02UL
100. Di12UU has site Y1045 dephosphorylated: Di12UU <=> Di02UU
   modifier: Di12UU
   rate = kptp * Di12UU
101. Di12UU has site Y1068/Y1086 dephosphorylated: Di12UU <=> Di11UU
   modifier: Di12UU
   rate = 2 * kptp68 * Di12UU
102. Di12CU has site Y1068/Y1086 dephosphorylated: Di12CU <=> Di11CU
   modifier: Di12CU
   rate = 2 * kptp68 * Di12CU
103. Di12LU has site Y1068/Y1086 dephosphorylated: Di12LU <=> Di11LU
   modifier: Di12LU
   rate = 2 * kptp68 * Di12LU
104. Di12UG has site Y1045 dephosphorylated: Di12UG <=> Di02UG
   modifier: Di12UG
   rate = kptp * Di12UG
105. Di12UG has site Y1068/Y1-86 dephosphorylated: Di12UG <=> Di11UG
   modifier: Di12UG
   rate = kptp68 * Di12UG
106. Di12UL has site Y1045 dephosphorylated: Di12UL <=> Di02UL
   modifier: Di12UL
   rate = kptp * Di12UL
107. Di12UL has site Y1068/Y1-86 dephosphorylated: Di12UL <=> Di11UL
   modifier: Di12UL
   rate = kptp68 * Di12UL
108. Di12CG has site Y1068/Y1-86 dephosphorylated: Di12CG <=> Di11CG
   modifier: Di12CG
   rate = kptp68 * Di12CG
109. Di12CC has site Y1068/Y1-86 dephosphorylated: Di12CC <=> Di11CC
   modifier: Di12CC
   rate = kptp68 * Di12CC
110. Di12LG has site Y1068/Y1-86 dephosphorylated: Di12LG <=> Di11LG
   modifier: Di12LG
   rate = kptp68 * Di12LG
111. Da10UU has site Y1045 dephosphorylated: Da10UU <=> Da00UU
   modifier: Da10UU
   rate = kptp * Da10UU
112. Da01UU has site Y1068/Y1086 dephosphorylated: Da01UU <=> Da00UU
   modifier: Da01UU
   rate = kptp68 * Da01UU
113. Da11UU has site Y1045 dephosphorylated: Da11UU <=> Da01UU
   modifier: Da11UU
   rate = kptp * Da11UU
114. Da11UU has site Y1068/Y1086 dephosphorylated: Da11UU <=> Da10UU
   modifier: Da11UU
   rate = kptp68 * Da11UU
115. Da11CU has site Y1068/Y1086 dephosphorylated: Da11CU <=> Da10CU
   modifier: Da11CU
   rate = kptp68 * Da11CU
116. Da11LU has site Y1068/Y1086 dephosphorylated: Da11LU <=> Da10LU
   modifier: Da11LU
   rate = kptp68 * Da11LU
117. Da11UG has site Y1045 dephosphorylated: Da11UG <=> Da01UG
   modifier: Da11UG
   rate = kptp * Da11UG
118. Da11UL has site Y1045 dephosphorylated: Da11UL <=> Da01UL
   modifier: Da11UL
   rate = kptp * Da11UL
119. Da02UU has site Y1068/Y1086 dephosphorylated: Da02UU <=> Da01UU
   modifier: Da02UU
   rate = 2 * kptp68 * Da02UU
120. Da02UG has site Y1068/Y1-86 dephosphorylated: Da02UG <=> Da01UG
   modifier: Da02UG
   rate = kptp68 * Da02UG
121. Da02UL has site Y1068/Y1-86 dephosphorylated: Da02UL <=> Da01UL
   modifier: Da02UL
   rate = kptp68 * Da02UL
122. Da12UU has site Y1045 dephosphorylated: Da12UU <=> Da02UU
   modifier: Da12UU
   rate = kptp * Da12UU
123. Da12UU has site Y1068/Y1086 dephosphorylated: Da12UU <=> Da11UU
   modifier: Da12UU
   rate = 2 * kptp68 * Da12UU
124. Da12CU has site Y1068/Y1086 dephosphorylated: Da12CU <=> Da11CU
   modifier: Da12CU
   rate = 2 * kptp68 * Da12CU
125. Da12LU has site Y1068/Y1086 dephosphorylated: Da12LU <=> Da11LU
   modifier: Da12LU
   rate = 2 * kptp68 * Da12LU
126. Da12UG has site Y1045 dephosphorylated: Da12UG <=> Da02UG
   modifier: Da12UG
   rate = kptp * Da12UG
127. Da12UG has site Y1068/Y1-86 dephosphorylated: Da12UG <=> Da11UG
   modifier: Da12UG
   rate = kptp68 * Da12UG
128. Da12UL has site Y1045 dephosphorylated: Da12UL <=> Da02UL
   modifier: Da12UL
   rate = kptp * Da12UL
129. Da12UL has site Y1068/Y1-86 dephosphorylated: Da12UL <=> Da11UL
   modifier: Da12UL
   rate = kptp68 * Da12UL
130. Da12CG has site Y1068/Y1-86 dephosphorylated: Da12CG <=> Da11CG
   modifier: Da12CG
   rate = kptp68 * Da12CG
131. Da12CC has site Y1068/Y1-86 dephosphorylated: Da12CC <=> Da11CC
   modifier: Da12CC
   rate = kptp68 * Da12CC
132. Da12LG has site Y1068/Y1-86 dephosphorylated: Da12LG <=> Da11LG
   modifier: Da12LG
   rate = kptp68 * Da12LG
133. DiL10UU has site Y1045 dephosphorylated: DiL10UU <=> DiL00UU
   modifier: DiL10UU
   rate = kptp * DiL10UU
134. DiL01UU has site Y1068/Y1086 dephosphorylated: DiL01UU <=> DiL00UU
   modifier: DiL01UU
   rate = kptp68 * DiL01UU
135. DiL11UU has site Y1045 dephosphorylated: DiL11UU <=> DiL01UU
   modifier: DiL11UU
   rate = kptp * DiL11UU
136. DiL11UU has site Y1068/Y1086 dephosphorylated: DiL11UU <=> DiL10UU
   modifier: DiL11UU
   rate = kptp68 * DiL11UU
137. DiL11CU has site Y1068/Y1086 dephosphorylated: DiL11CU <=> DiL10CU
   modifier: DiL11CU
   rate = kptp68 * DiL11CU
138. DiL11LU has site Y1068/Y1086 dephosphorylated: DiL11LU <=> DiL10LU
   modifier: DiL11LU
   rate = kptp68 * DiL11LU
139. DiL11UG has site Y1045 dephosphorylated: DiL11UG <=> DiL01UG
   modifier: DiL11UG
   rate = kptp * DiL11UG
140. DiL11UL has site Y1045 dephosphorylated: DiL11UL <=> DiL01UL
   modifier: DiL11UL
   rate = kptp * DiL11UL
141. DiL02UU has site Y1068/Y1086 dephosphorylated: DiL02UU <=> DiL01UU
   modifier: DiL02UU
   rate = 2 * kptp68 * DiL02UU
142. DiL02UG has site Y1068/Y1-86 dephosphorylated: DiL02UG <=> DiL01UG
   modifier: DiL02UG
   rate = kptp68 * DiL02UG
143. DiL02UL has site Y1068/Y1-86 dephosphorylated: DiL02UL <=> DiL01UL
   modifier: DiL02UL
   rate = kptp68 * DiL02UL
144. DiL12UU has site Y1045 dephosphorylated: DiL12UU <=> DiL02UU
   modifier: DiL12UU
   rate = kptp * DiL12UU
145. DiL12UU has site Y1068/Y1086 dephosphorylated: DiL12UU <=> DiL11UU
   modifier: DiL12UU
   rate = 2 * kptp68 * DiL12UU
146. DiL12CU has site Y1068/Y1086 dephosphorylated: DiL12CU <=> DiL11CU
   modifier: DiL12CU
   rate = 2 * kptp68 * DiL12CU
147. DiL12LU has site Y1068/Y1086 dephosphorylated: DiL12LU <=> DiL11LU
   modifier: DiL12LU
   rate = 2 * kptp68 * DiL12LU
148. DiL12UG has site Y1045 dephosphorylated: DiL12UG <=> DiL02UG
   modifier: DiL12UG
   rate = kptp * DiL12UG
149. DiL12UG has site Y1068/Y1-86 dephosphorylated: DiL12UG <=> DiL11UG
   modifier: DiL12UG
   rate = kptp68 * DiL12UG
150. DiL12UL has site Y1045 dephosphorylated: DiL12UL <=> DiL02UL
   modifier: DiL12UL
   rate = kptp * DiL12UL
151. DiL12UL has site Y1068/Y1-86 dephosphorylated: DiL12UL <=> DiL11UL
   modifier: DiL12UL
   rate = kptp68 * DiL12UL
152. DiL12CG has site Y1068/Y1-86 dephosphorylated: DiL12CG <=> DiL11CG
   modifier: DiL12CG
   rate = kptp68 * DiL12CG
153. DiL12CC has site Y1068/Y1-86 dephosphorylated: DiL12CC <=> DiL11CC
   modifier: DiL12CC
   rate = kptp68 * DiL12CC
154. DiL12LG has site Y1068/Y1-86 dephosphorylated: DiL12LG <=> DiL11LG
   modifier: DiL12LG
   rate = kptp68 * DiL12LG
155. DaL10UU has site Y1045 dephosphorylated: DaL10UU <=> DaL00UU
   modifier: DaL10UU
   rate = kptp * DaL10UU
156. DaL01UU has site Y1068/Y1086 dephosphorylated: DaL01UU <=> DaL00UU
   modifier: DaL01UU
   rate = kptp68 * DaL01UU
157. DaL11UU has site Y1045 dephosphorylated: DaL11UU <=> DaL01UU
   modifier: DaL11UU
   rate = kptp * DaL11UU
158. DaL11UU has site Y1068/Y1086 dephosphorylated: DaL11UU <=> DaL10UU
   modifier: DaL11UU
   rate = kptp68 * DaL11UU
159. DaL11CU has site Y1068/Y1086 dephosphorylated: DaL11CU <=> DaL10CU
   modifier: DaL11CU
   rate = kptp68 * DaL11CU
160. DaL11LU has site Y1068/Y1086 dephosphorylated: DaL11LU <=> DaL10LU
   modifier: DaL11LU
   rate = kptp68 * DaL11LU
161. DaL11UG has site Y1045 dephosphorylated: DaL11UG <=> DaL01UG
   modifier: DaL11UG
   rate = kptp * DaL11UG
162. DaL11UL has site Y1045 dephosphorylated: DaL11UL <=> DaL01UL
   modifier: DaL11UL
   rate = kptp * DaL11UL
163. DaL02UU has site Y1068/Y1086 dephosphorylated: DaL02UU <=> DaL01UU
   modifier: DaL02UU
   rate = 2 * kptp68 * DaL02UU
164. DaL02UG has site Y1068/Y1-86 dephosphorylated: DaL02UG <=> DaL01UG
   modifier: DaL02UG
   rate = kptp68 * DaL02UG
165. DaL02UL has site Y1068/Y1-86 dephosphorylated: DaL02UL <=> DaL01UL
   modifier: DaL02UL
   rate = kptp68 * DaL02UL
166. DaL12UU has site Y1045 dephosphorylated: DaL12UU <=> DaL02UU
   modifier: DaL12UU
   rate = kptp * DaL12UU
167. DaL12UU has site Y1068/Y1086 dephosphorylated: DaL12UU <=> DaL11UU
   modifier: DaL12UU
   rate = 2 * kptp68 * DaL12UU
168. DaL12CU has site Y1068/Y1086 dephosphorylated: DaL12CU <=> DaL11CU
   modifier: DaL12CU
   rate = 2 * kptp68 * DaL12CU
169. DaL12LU has site Y1068/Y1086 dephosphorylated: DaL12LU <=> DaL11LU
   modifier: DaL12LU
   rate = 2 * kptp68 * DaL12LU
170. DaL12UG has site Y1045 dephosphorylated: DaL12UG <=> DaL02UG
   modifier: DaL12UG
   rate = kptp * DaL12UG
171. DaL12UG has site Y1068/Y1-86 dephosphorylated: DaL12UG <=> DaL11UG
   modifier: DaL12UG
   rate = kptp68 * DaL12UG
172. DaL12UL has site Y1045 dephosphorylated: DaL12UL <=> DaL02UL
   modifier: DaL12UL
   rate = kptp * DaL12UL
173. DaL12UL has site Y1068/Y1-86 dephosphorylated: DaL12UL <=> DaL11UL
   modifier: DaL12UL
   rate = kptp68 * DaL12UL
174. DaL12CG has site Y1068/Y1-86 dephosphorylated: DaL12CG <=> DaL11CG
   modifier: DaL12CG
   rate = kptp68 * DaL12CG
175. DaL12CC has site Y1068/Y1-86 dephosphorylated: DaL12CC <=> DaL11CC
   modifier: DaL12CC
   rate = kptp68 * DaL12CC
176. DaL12LG has site Y1068/Y1-86 dephosphorylated: DaL12LG <=> DaL11LG
   modifier: DaL12LG
   rate = kptp68 * DaL12LG
177. Da00UU has site Y1045 phosphorylated: Da00UU <=> Da10UU
   modifier: Da00UU
   rate = kkin * Da00UU
178. Da00UU has site Y1068/Y1086 phosphorylated: Da00UU <=> Da01UU
   modifier: Da00UU
   rate = 2 * kkin68 * Da00UU
179. Da10UU has site Y1068/Y1086 phosphorylated: Da10UU <=> Da11UU
   modifier: Da10UU
   rate = 2 * kkin68 * Da10UU
180. Da10CU has site Y1068/Y1086 phosphorylated: Da10CU <=> Da11CU
   modifier: Da10CU
   rate = 2 * kkin68 * Da10CU
181. Da10LU has site Y1068/Y1086 phosphorylated: Da10LU <=> Da11LU
   modifier: Da10LU
   rate = 2 * kkin68 * Da10LU
182. Da01UU has site Y1045 phosphorylated: Da01UU <=> Da11UU
   modifier: Da01UU
   rate = kkin * Da01UU
183. Da01UU has site Y1068/Y1086 phosphorylated: Da01UU <=> Da02UU
   modifier: Da01UU
   rate = kkin68 * Da01UU
184. Da01UG has site Y1045 phosphorylated: Da01UG <=> Da11UG
   modifier: Da01UG
   rate = kkin * Da01UG
185. Da01UG has site Y1068/Y1086 phosphorylated: Da01UG <=> Da02UG
   modifier: Da01UG
   rate = kkin68 * Da01UG
186. Da01UL has site Y1045 phosphorylated: Da01UL <=> Da11UL
   modifier: Da01UL
   rate = kkin * Da01UL
187. Da01UL has site Y1068/Y1086 phosphorylated: Da01UL <=> Da02UL
   modifier: Da01UL
   rate = kkin68 * Da01UL
188. Da11UU has site Y1068/Y1086 phosphorylated: Da11UU <=> Da12UU
   modifier: Da11UU
   rate = kkin68 * Da11UU
189. Da11CU has site Y1068/Y1086 phosphorylated: Da11CU <=> Da12CU
   modifier: Da11CU
   rate = kkin68 * Da11CU
190. Da11LU has site Y1068/Y1086 phosphorylated: Da11LU <=> Da12LU
   modifier: Da11LU
   rate = kkin68 * Da11LU
191. Da11UG has site Y1068/Y1086 phosphorylated: Da11UG <=> Da12UG
   modifier: Da11UG
   rate = kkin68 * Da11UG
192. Da11UL has site Y1068/Y1086 phosphorylated: Da11UL <=> Da12UL
   modifier: Da11UL
   rate = kkin68 * Da11UL
193. Da11CG has site Y1068/Y1086 phosphorylated: Da11CG <=> Da12CG
   modifier: Da11CG
   rate = kkin68 * Da11CG
194. Da11CC has site Y1068/Y1086 phosphorylated: Da11CC <=> Da12CC
   modifier: Da11CC
   rate = kkin68 * Da11CC
195. Da11LG has site Y1068/Y1086 phosphorylated: Da11LG <=> Da12LG
   modifier: Da11LG
   rate = kkin68 * Da11LG
196. Da02UU has site Y1045 phosphorylated: Da02UU <=> Da12UU
   modifier: Da02UU
   rate = kkin * Da02UU
197. Da02UG has site Y1045 phosphorylated: Da02UG <=> Da12UG
   modifier: Da02UG
   rate = kkin * Da02UG
198. Da02UL has site Y1045 phosphorylated: Da02UL <=> Da12UL
   modifier: Da02UL
   rate = kkin * Da02UL
199. DaL00UU has site Y1045 phosphorylated: DaL00UU <=> DaL10UU
   modifier: DaL00UU
   rate = kkin * DaL00UU
200. DaL00UU has site Y1068/Y1086 phosphorylated: DaL00UU <=> DaL01UU
   modifier: DaL00UU
   rate = 2 * kkin68 * DaL00UU
201. DaL10UU has site Y1068/Y1086 phosphorylated: DaL10UU <=> DaL11UU
   modifier: DaL10UU
   rate = 2 * kkin68 * DaL10UU
202. DaL10CU has site Y1068/Y1086 phosphorylated: DaL10CU <=> DaL11CU
   modifier: DaL10CU
   rate = 2 * kkin68 * DaL10CU
203. DaL10LU has site Y1068/Y1086 phosphorylated: DaL10LU <=> DaL11LU
   modifier: DaL10LU
   rate = 2 * kkin68 * DaL10LU
204. DaL01UU has site Y1045 phosphorylated: DaL01UU <=> DaL11UU
   modifier: DaL01UU
   rate = kkin * DaL01UU
205. DaL01UU has site Y1068/Y1086 phosphorylated: DaL01UU <=> DaL02UU
   modifier: DaL01UU
   rate = kkin68 * DaL01UU
206. DaL01UG has site Y1045 phosphorylated: DaL01UG <=> DaL11UG
   modifier: DaL01UG
   rate = kkin * DaL01UG
207. DaL01UG has site Y1068/Y1086 phosphorylated: DaL01UG <=> DaL02UG
   modifier: DaL01UG
   rate = kkin68 * DaL01UG
208. DaL01UL has site Y1045 phosphorylated: DaL01UL <=> DaL11UL
   modifier: DaL01UL
   rate = kkin * DaL01UL
209. DaL01UL has site Y1068/Y1086 phosphorylated: DaL01UL <=> DaL02UL
   modifier: DaL01UL
   rate = kkin68 * DaL01UL
210. DaL11UU has site Y1068/Y1086 phosphorylated: DaL11UU <=> DaL12UU
   modifier: DaL11UU
   rate = kkin68 * DaL11UU
211. DaL11CU has site Y1068/Y1086 phosphorylated: DaL11CU <=> DaL12CU
   modifier: DaL11CU
   rate = kkin68 * DaL11CU
212. DaL11LU has site Y1068/Y1086 phosphorylated: DaL11LU <=> DaL12LU
   modifier: DaL11LU
   rate = kkin68 * DaL11LU
213. DaL11UG has site Y1068/Y1086 phosphorylated: DaL11UG <=> DaL12UG
   modifier: DaL11UG
   rate = kkin68 * DaL11UG
214. DaL11UL has site Y1068/Y1086 phosphorylated: DaL11UL <=> DaL12UL
   modifier: DaL11UL
   rate = kkin68 * DaL11UL
215. DaL11CG has site Y1068/Y1086 phosphorylated: DaL11CG <=> DaL12CG
   modifier: DaL11CG
   rate = kkin68 * DaL11CG
216. DaL11CC has site Y1068/Y1086 phosphorylated: DaL11CC <=> DaL12CC
   modifier: DaL11CC
   rate = kkin68 * DaL11CC
217. DaL11LG has site Y1068/Y1086 phosphorylated: DaL11LG <=> DaL12LG
   modifier: DaL11LG
   rate = kkin68 * DaL11LG
218. DaL02UU has site Y1045 phosphorylated: DaL02UU <=> DaL12UU
   modifier: DaL02UU
   rate = kkin * DaL02UU
219. DaL02UG has site Y1045 phosphorylated: DaL02UG <=> DaL12UG
   modifier: DaL02UG
   rate = kkin * DaL02UG